linustatin bioactivation

Organisms with evidence: Hevea brasiliensis, Linum usitatissimum
Source: PlantCyc 17.0

Reaction steps:
1. linustatin + H2O => linamarin + D-glucopyranose (EC 3.2.1.21; RXN-13602)
   enzyme: linustatinase (β-diglucosidase) [Linum usitatissimum], gene not recorded; inhibited by D-glucono-1,5-lactone (competitive); evidence: PMID 3936419. Note: Seeds of Linum usitatissimum were used to isolate linustatinase, an enzyme that was shown to catalyze the cleavage of the cyanogenic diglucosides linustatin and neolinustatin to yield linamarin and lotaustralin, respectively. Linustatinase was purified to homogeneity and represents a heterodimeric glycoprotein composed of subunits with 39 and 19 kDa, respectively. The substrate specificity of linustatinase was flexible, i.e. a broader spectrum of glycogenic and non-glycogenic β-bis-glucosides with β-1,6, β-1,3, or β-1,4 linkages was accepted but the highest activity was exhibited towards linustatin. The β-diglucosidase did not catalyze the cleavage of monoglucosides with the exception of the cyanogenic monoglucoside dhurrin. Linustatin and neolinustatin acted as feedback inhibitors constraining the reactions at 10 mM (linustatin) and 5 mM (neolinustatin), respectively. Linustinase activity appeared in 5 bands when using chromatofocusing column chromatography. All of those proteins had similar molecular weights and subunit composition and peptide mapping indicated similar peptide structures. However, the question whether these proteins represent isoenzymes or are artifacts of the protein-ampholyte interactions remained unresolved.
2. linamarin + H2O => 2-hydroxy-2-methylpropanenitrile + D-glucopyranose (EC 3.2.1.21; RXN-5341)
   enzyme: linamarase [Manihot esculenta], encoded by pLIN-GEN; inhibited by Hg2+, D-glucono-1,5-lactone; located in cell wall (sensu Viridiplantae); evidence: PMID 3140730, 1586156. Note: Three isoforms of linamarase have been purified from cassava (Manihot esculenta Cranz). All three isoforms, with pI of 4.3, 3.3, and 2.9, are detected in petiole, stem, and root cortex. The isoform with a pI of 4.3 is the major isoform in petiole. Characterization of the linamarase purified from young leaves, which appears to be the isoform with a pI of 4.3, indicates that linamarase is a glycoprotein.
   enzyme: linamarase [Manihot esculenta], gene not recorded; inhibited by Fe3+, iron(III) chloride; evidence: PMID 9169008. Note: Linamarase has also been purified from latex of cassava. Based on its amino acid composition, the purified enzyme is a different isoform from those previously reported [PMID 3140730, 1586156].
   enzyme: linamarin β-glycosidase [Hevea brasiliensis], gene not recorded (protein β-glucosidase); evidence: PMID 16665288. Note: A protein exhibiting β-glycosidase (linamarase) activity was purified to homogeneity from leaves of Hevea brasiliensis. This protein was the only monosaccharide β-glycosidase that could be identified in Hevea. The β-glycosidase consequently accepted a broad spectrum of glucogenic substrates which included both β-glucosides and β-galactosides, hence hydrolyzing all β-glucosides naturally occurring in Hevea brasiliensis. For this reason, the term β-glycosidase instead of β-glucosidase was chosen to properly describe the scope of enzymatic activity. The enzyme did not catalyze the cleavage of diglucosides indicating its nature as monoglycoside-glucosidase. Glucosyl-piperidin competitively inhibited β-glucosidase activity and galactosyl-piperidin the β-galactosidase activity, respectively indicating the same reaction center of the enzyme for cleavage. This non-specific β-glycosidase was active as monomer as well as in its oligomeric forms which were rapidly formed by dissoziation-assoziation processes under experimental conditions. However, all oligomers were based on a multiple of one single monomeric form as could be demonstrated by SDS-PAGE. It has been proposed that in vivo the various oligomeric forms could display different catalytic properties hence exhibiting a more specific substrate preference but this remains to be shown.
   enzyme: linamarase (β-glucosidase) [Linum usitatissimum], gene not recorded; inhibited by D-glucono-1,5-lactone (competitive); evidence: PMID 3936419, 7925245. Note: Seeds of Linum usitatissimum were used to isolate limarase, an enzyme that was shown to catalyze the cleavage of the cyanogenic monoglucosides linamarin and lotaustralin to yield acetone cyanohydrin and (2R)-2-hydroxy-2-methylbutanenitrile, respectively. Linamarase was purified to homogeneity and represents a heterodecameric glycoprotein composed of subunits with 62.5 and 65 kDa, respectively. The substrate specificity of linamarase was flexible, i.e. a broader spectrum of glycogenic and non-glycogenic monoglucosides was accepted but the highest activity was exhibited towards linamarin. The β-glucosidase was specific for the cleavage of monoglucosides and did not catalyze the cleavage of diglucosides. The structure and substructure of limarinase was questioned later on, proposing an additional smaller subunit of 30 to 35 kDa in addition to the 62.5 and 65 kDa subunits. However, no further research regarding the structural composition of flax linamarase has been published to date.
3. linustatin + H2O => 2-hydroxy-2-methylpropanenitrile + gentiobiose (EC 3.2.1; RXN-13646)
   enzyme: linustatin β-diglucosidase [Hevea brasiliensis], gene not recorded; evidence: PMID 16665975. Note: Seeds of Hevea brasiliensis were used to isolate and partially purify a diglucosidase activity which catalyzed the simultaneous hydrolysis of linustatin to yield acetone cyanohydrin and β-gentiobiose. During the purification process the monoglucoside β-glucosidase was separated from the diglucosidase by gelfiltration. The resulting diglucosidase did not hydrolyze the cyanogenic monoglucoside linamarin and no other β-glucosidase activity was found in Hevea. The linustatin β-diglucosidase was also able to hydrolyze (R)-amygdalin yielding mandelonitrile and β-gentiobiose in the process exhibiting an enzyme activity of 16 nmol amygdalin per hour and ml sample.
4. 2-hydroxy-2-methylpropanenitrile => acetone + hydrogen cyanide (EC 4.1.2.46; ACETONE-CYANHYDRIN-LYASE-RXN)
   enzyme: (S)-hydroxynitrile lyase [Hevea brasiliensis], encoded by G-15290; activated by p-chloromercuribenzoate, mercuric chloride; evidence: PMID 8621461, 9094745, 8805565. Note: The cDNA encoding (S)-hydroxynitrile lyase was identified from a cDNA library constructed from the RNA of young leaves of Hevea brasiliensis. The cDNA was functional expressed in E. coli and Saccharomyces cerevisiae and characterized. It could be shown that both the purified wild type protein and the recombinant proteins specifically catalyzed the release of hydrogen cyanide from the corresponding α-cyanohydrin. The (S)-hydroxynitrile lyase (Hnl) of Hevea brasiliensis belongs to the class II of Hnl's which are co-factor (FAD) independent, contain a low percentage of carbohydrate and require a high purification factor to reach homogeneity. The Hnl of Hevea brasiliensis is able to accept both aromatic and aliphatic (S)-cyanohydrins. The enzymes characterization revealed a significant role of Cys81 for its activity which was proposed to act in proton transfer between the HCN and the hydroxynitrile OH. The ''oxyanion hole'' which is part of the catalytic center involves Cys81 and has been shown to be significantly inactivated when site-directed mutagenesis (replacement of Cys81 by Ser81) was applied. The crystal structure of the Hevea Hnl has been determined to 1.9 A resolution underlining its affiliation to the α/β hydrolase superfamily and determining the catalytic triad (Ser80, His235 and Asp207) with C-C cleaving and ligating activity.
   enzyme: acetone cyanohydrin lyase, gene not recorded; located in cell wall (sensu Viridiplantae); evidence: PMID 9536038, 8203915. Note: The protein and enzyme activity present in leaves, but not in roots or stems. The purified enzyme exhibits typical Michaelis-Menten kinetics with a much lower Km for acetone cyanohydrin than previously reported by Hughes.
   enzyme: (S)-hydroxynitrile lyase [Hevea brasiliensis], gene not recorded. Note: The (S)-hydroxynitrile lyase (Hnl) was partially purified from leaves of Hevea brasiliensis. The Hnl was shown to catalyze the dissoziation of acetone cyanohydrin, (2R)-2-hydroxy-2-methylbutanenitrile and (S)-mandelonitrile but was most active towards acetone cyanohydrin. The ratio between lyase and linamarase activity was 4.8 indicating that the lyase activity was not the limiting step in the overall reaction, therefore resulting in cyanogenesis without any delay. This was considered important as developmental studies on Helvea leaves demonstrated that the rate with which the repellent level of hydrogen cyanide was reached was more important than the final level of hydrogen cyanide.
   enzyme: acetone cyanohydrin lyase [Manihot esculenta], gene not recorded (protein (S)-hydroxynitrile lyase); evidence: PMID 8203915. Note: Hydroxynitrile lyases (HNL) are involved in the catabolism of cyanogenic glycosides in cyanogenic plants. Two main types have been described, discerned by the presence or absence of the prosthetic group FAD. Among non-flavoprotein HNLs, both (S-specific and R-specific enzymes have been described. The enzyme from assava (Manihot esculenta) is S-specific (for an R-specific enzyme, see aliphatic (R)-hydroxynitrile lyase monomer from Linum usitatissimum). Unlike many other alpha-hydroxynitrile lyases, this enzyme is not a glycoprotein, and does not contain a flavin prosthetic group. The purified enzyme exhibits complex kinetics. Under low substrate concentrations, it exhibits sigmoidal non-Michaelis-Menten kinetics, whereas at high substrate concentrations, it exhibits typical Michaelis-Menten kinetics with an unusually high Km for acetone cyanohydrin (the Km is between 105 and 119 mM). Crystal structures of the enzyme complexed with the native substrate acetone and substrate analogue chloroacetone have been determined and refined at 2.2 Å resolution [PMID 11173464, 11316882, 11742123].
   follows step 2

Genes (2): pLIN-GEN, G-15290

Identifier: PWY-7091
Pathway class: Cyanogenic Glucoside Degradation
Linked pathways: hydrogen cyanide -> cyanide detoxification I
Expected taxonomic range: Spermatophyta
References: PMID 9431670, 21429539, 14751300, 10669009, 16665975, 19409582, 16665288, 3936419, 8621461, 9094745, 18842274

Summary:
Cyanogenic glucosides are widely distributed in the plant kingdom and the pathways involved in biosynthesis and degradation of cyanogens are thought to be of ancient origin [PMID 9431670]. In the long-standing and ongoing warfare between plants and herbivores defense mechanisms have been developed to scare off plant predators utilizing the plethora of secondary metabolites [PMID 21429539]. In this regard cyanogenesis, the liberation of hydrogen cyanide from cyanogenic glucosides belongs to the most effective deterrent pathways. However, a few insects in the way of co-evolution, have acquired the ability to metabolize and even sequester cyanogenic glucosides for their protection [PMID 14751300]. Beside defense function and involvement in germination [PMID 10669009] the bioactivation of cyanogenic glucosides has also been found to serve as N-storage in non-cyanogenic compounds and alternative source for amino acid synthesis (see cyanide detoxification I) [PMID 18842274]. It has been argued that linustatin co-occurs in plants containing linamarin although not easily detectable during the various plant developmental stages [PMID 16665975]. Since linamarin enjoys a fairly broad distribution in plants and has been proven to exist in the plant families Compositae, Euphorbiaceae, Linaceae, Papaveraceae and Fabaceae (Leguminosae) [PMID 10669009] linustatin may occur in more species than originally thought. Selmar and colleagues have comprehensively studied the metabolism of linustatin in Hevea brasiliensis and as a result have delineated a general metabolic concept which they coined 'linustatin pathway' [PMID 16665975]. According to this postulated pathway linamarin is glucosylated in the endosperm to form the cyanogenic disaccharide linustatin which functions as transport metabolite in long-distance transportation towards the developing leaves [PMID 19409582]. Linustatin cannot be hydrolyzed by the apoplastic linamarase [PMID 16665288] and therefore qualifies as transport metabolite. Having reached the leaves linustatin is either hydrolyzed by a specific linustatin diglucosidase releasing acetone cyanohydrin and β-gentiobiose (Hevea brasiliensis) [PMID 16665975] or sequentially degraded to acetone cyanohydrin liberating 2 molecules β-D-glucose in the process (Linum usitatissimum) [PMID 3936419]. The hydrogen cyanide is not released but fixed by a β-cyanoalanine synthase (see cyanide detoxification I), hence converted to non-cyanogenic compounds. It has been reported that the 'linustatin pathway' also functions in Manihut esculenta The enzymes involved in the cyanogenesis of linustatin, i.e. β-glucosidase [PMID 16665288] [PMID 3936419], β-diglucosidase [PMID 16665975] and (S)-hydroxynitrile lyases [PMID 8621461] [PMID 9094745] have all been identified and biochemically characterized.
